UMP biosynthesis via de novo pathway in Campylobacter jejuni subsp. jejuni serotype O:6 (strain 81116 / NCTC 11828)

Class: Pyrimidine metabolism

Sub-pathway: (S)-dihydroorotate from bicarbonate
Step 2 of 3: Aspartate carbamoyltransferase catalytic subunit, gene pyrB (C8J_1039), UniProt A8FMF1, EC 2.1.3.2
  carbamoyl phosphate + L-aspartate = N-carbamoyl-L-aspartate + phosphate + H(+) [RHEA:20013]
  Function: Catalyzes the condensation of carbamoyl phosphate and aspartate to form carbamoyl aspartate and inorganic phosphate, the committed step in the de novo pyrimidine nucleotide biosynthesis pathway.
  Evidence for the pathway: by sequence model

Sub-pathway: UMP from orotate
Step 1 of 2: Orotate phosphoribosyltransferase, gene pyrE (C8J_0211), UniProt A8FK23, EC 2.4.2.10
  orotidine 5'-phosphate + diphosphate = orotate + 5-phospho-alpha-D-ribose 1-diphosphate [RHEA:10380]
  Cofactors: Mg(2+)
  Function: Catalyzes the transfer of a ribosyl phosphate group from 5-phosphoribose 1-diphosphate to orotate, leading to the formation of orotidine monophosphate (OMP).
  Evidence for the pathway: by sequence model
Step 2 of 2: Orotidine 5'-phosphate decarboxylase, gene pyrF (C8J_0356), UniProt A8FKG8, EC 4.1.1.23
  orotidine 5'-phosphate + H(+) = UMP + CO2 [RHEA:11596]
  Evidence for the pathway: by sequence model
